Curated chemical-gene interactions, Comparative Toxicogenomics Database
Organism: Homo sapiens

The compound results in decreased expression of mRNA:
- CDKN2A (PMID 27005777)

The compound results in increased methylation of gene:
- CDKN2A (PMID 27005777)

The compound results in increased expression of mRNA:
- TP53 (PMID 27005777)

Interactions in context:
- the compound inhibits the reaction [[Glucose co-treated with Tetradecanoylphorbol Acetate] results in increased secretion of TNF protein] (PMID 11726202)

Effects on cell and tissue processes:
- the compound results in increased hypermethylation of CpG island, in Bronchi, Epithelial Cells, Cell Line (PMID 27005777)
- the compound results in increased positive regulation of cell death, in Bronchi, Epithelial Cells, Cell Line (PMID 27005777)

Compound: chromic acid (MeSH C034944)
